A compound

[Properties]
  Formula: C19H24N2O3S
  Exact mass: 360.1508
  Mol weight: 360.47

This compound is LY395153.
KEGG compound C13676

[Cross-references]
  PubChem: 586268
  NIKKAJI: J1.553.118E
